L-threonine biosynthesis in Photobacterium profundum (strain SS9)

Class: Amino-acid biosynthesis

Sub-pathway: L-threonine from L-aspartate
Step 4 of 5: Homoserine kinase, gene thrB (PBPRA0553), UniProt Q6LUP9, EC 2.7.1.39
  L-homoserine + ATP = O-phospho-L-homoserine + ADP + H(+) [RHEA:13985]
  Location: Cytoplasm
  Evidence for the pathway: by sequence model
